# probenecid
Type: synthetic organic, approved drug

Targets:
1. TAS2R16 [TAS2R16] (antagonist; pIC50 3.5; human; PMID 21629661)
2. TAS2R38 [TAS2R38] (antagonist; pIC50 3.7; human; PMID 21629661)
3. OATP1C1 [SLCO1C1] (inhibitor, inhibition, non-selective; human)
4. Organic anion transporter 1 [SLC22A6] (inhibitor, inhibition, non-selective; pIC50 4.9; human; Inhibition of urate transport by human SCL22A6.; PMID 12472777)
5. TRPV2 [Trpv2] (activator, activation, non-selective; pEC50 4.5; rat; PMID 17850966)